acetylglutamate kinase (Acetylglutamate kinase, argB, UniProt B7V5L4)

Organism: Pseudomonas aeruginosa LESB58
EC: 2.7.2.8
Copies in the complex: 2

Reactions catalysed:
N-Acetyl-L-glutamic acid + Adenosine triphosphate => Adenosine diphosphate + N-Acetyl-L-glutamyl 5-phosphate

Function:
Catalyzes the ATP-dependent phosphorylation of N-acetyl-L-glutamate.